MNXR99187: Fatty-acid--CoA ligase

Reaction: (7Z,10Z,13Z,16Z)-docosatetraenoyl-CoA + diphosphate + AMP = (7Z,10Z,13Z,16Z)-docosatetraenoate + ATP + CoA
Mass and charge balanced.
Compounds:
- (7Z,10Z,13Z,16Z)-docosatetraenoyl-CoA (MNXM1104760; chebi:73856), C43H66N7O17P3S, charge -4, SMILES CCCCC/C=C\C/C=C\C/C=C\C/C=C\CCCCCC(=O)SCCNC(=O)CCNC(=O)[C@H](O)C(C)(C)COP(=O)([O-])OP(=O)([O-])OC[C@H]1O[C@@H](N2C=NC3=C2N=CN=C3N)[C@H](O)[C@@H]1OP(=O)([O-])[O-]
- diphosphate (MNXM11; chebi:33019), HO7P2, charge -3, SMILES [H]OP(=O)([O-])OP(=O)([O-])[O-]
- AMP (MNXM728294; chebi:456215), C10H12N5O7P, charge -2, SMILES NC1=NC=NC2=C1N=CN2[C@@H]1O[C@H](COP(=O)([O-])[O-])[C@@H](O)[C@H]1O
- (7Z,10Z,13Z,16Z)-docosatetraenoate (MNXM1108185; chebi:77225), C22H35O2, charge -1, SMILES CCCCC/C=C\C/C=C\C/C=C\C/C=C\CCCCCC(=O)[O-]
- ATP (MNXM3; chebi:30616), C10H12N5O13P3, charge -4, SMILES NC1=NC=NC2=C1N=CN2[C@@H]1O[C@H](COP(=O)([O-])OP(=O)([O-])OP(=O)([O-])[O-])[C@@H](O)[C@H]1O
- CoA (MNXM727276; chebi:57287), C21H32N7O16P3S, charge -4, SMILES CC(C)(COP(=O)([O-])OP(=O)([O-])OC[C@H]1O[C@@H](N2C=NC3=C2N=CN=C3N)[C@H](O)[C@@H]1OP(=O)([O-])[O-])[C@@H](O)C(=O)NCCC(=O)NCCS

The same reaction in each source database:
- BiGG FACOAL224 (Fatty-acid--CoA ligase): AMP C10H12N5O7P + Diphosphate + Adrenyl coenzyme A = ATP C10H12N5O13P3 + Coenzyme A + Adrenic acid
- BiGG HMR_2998 (Long-Chain-Fatty-Acid Coenzyme A Ligase): AMP C10H12N5O7P + Diphosphate + Adrenyl coenzyme A = Coenzyme A + ATP C10H12N5O13P3 + Adrenic acid
